Caption: Folate, one-carbon metabolism, methionine cycle and polyamine biosynthesis overview. Dietary folate (left) is necessary for de novo synthesis of deoxythymidine monophosphate (dTMP) and adenosylmethionine (AdoMet), which are necessary for DNA synthesis and intracellular methylation reactions, respectively. AdoMet is also used for polyamine (spermidine and spermine) biosynthesis (top). dTMP can also be scavenged by DNA degradation as thymidine, while AdoMet can be synthesized independently of folate by recycling methylthioadenosine (MTA) into methionine through the methionine salvage pathway.
Paper: Mild folate deficiency induces genetic and epigenetic instability and phenotype changes in prostate cancer cells. Gaia Bistulfi, et al. BMC Biol. 2010;8:6-6. PMC2845099, F1
Pathway figure: Folate, one-carbon metabolism, methionine cycle and polyamine biosynthesis overview
